A KEGG ortholog group

[Pathways]
  MAPK signaling pathway (map04010)
  Huntington disease (map05016)
  Pathways of neurodegeneration - multiple diseases (map05022)

[Functional classification]
  KEGG Orthology (KO) > Brite Hierarchies > Protein families: metabolism > Protein kinases
  Enzymes > 2. Transferases > 2.7  Transferring phosphorus-containing groups > 2.7.11  Protein-serine/threonine kinases > 2.7.11.25  mitogen-activated protein kinase kinase kinase
  Protein kinases > Serine/threonine kinases: TKL group > MLK family

This ortholog is mitogen-activated protein kinase kinase kinase 10.
KEGG ortholog K04418
Symbol: MAP3K10, MLK2
EC: 2.7.11.25

[Genes in model organisms]
  Homo sapiens (human): MAP3K10
  Mus musculus (house mouse): Map3k10
  Rattus norvegicus (rat): Map3k10
  Danio rerio (zebrafish): map3k10

[Cross-references]
  GO: 0004709

[References]
  Dorow DS et al. Complete nucleotide sequence, expression, and chromosomal localisation of human mixed-lineage kinase 2. Eur J Biochem 234:492-500 (1995) PMID:8536694
  Craig EA et al. MAP3Ks as central regulators of cell fate during development. Dev Dyn 237:3102-14 (2008) doi:10.1002/dvdy.21750
